Transcription factor: ZIC3 (Zic family zinc finger 3)
Species: Homo sapiens
Database: TRRUST v2
Content: regulatory links found by sentence-based text mining and checked by hand

Targets, direction not stated (1):
- NPPA (natriuretic peptide A): PMID 17468179
